MNXR141732: lignin peroxidase

Reaction: 4-bromophenol (MNXM6869) + H2O2 (MNXM732620) = Acceptor (MNXM8975) + 2 H2O (WATER)
Not balanced or not checked.
Compounds:
- 4-bromophenol (MNXM6869; chebi:47248), C6H5BrO, charge 0, SMILES OC1=CC=C(Br)C=C1
- H2O2 (MNXM732620; chebi:16240), H2O2, charge 0, SMILES [H]OO[H]
- Acceptor (MNXM8975; keggC:C00028)
- H2O (WATER; mnx:WATER), H2O, charge 0, SMILES [H]O[H]
EC numbers: 1.11.1.14 (lignin peroxidase)

The same reaction in each source database:
- SABIO-RK 6981: H2O2 + 4-Bromophenol = 2 H2O + Oxidized donor
